A KEGG ortholog group

## Functional classification
* KEGG Orthology (KO) > Brite Hierarchies > Protein families: genetic information processing > Messenger RNA biogenesis
* KEGG Orthology (KO) > Brite Hierarchies > Protein families: genetic information processing > Ubiquitin system
* Enzymes > 2. Transferases > 2.3  Acyltransferases > 2.3.2  Aminoacyltransferases > 2.3.2.27  RING-type E3 ubiquitin transferase
* Messenger RNA biogenesis > Eukaryotic type > mRNA surveillance and transport factors > mRNA cycle factors > Common to processing body (P body) and stress granule
* Ubiquitin system > Ubiquitin ligases (E3) > Single Ring-finger type E3 > Other single Ring-finger type E3

Name of this ortholog: RNA-binding protein MEX3
KEGG ortholog K15686
Symbol: MEX3, RKHD
EC: 2.3.2.27

## Genes in model organisms
* Homo sapiens (human): MEX3D, MEX3C, MEX3B, MEX3A
* Mus musculus (house mouse): Mex3b, Mex3d, Mex3c, Mex3a
* Drosophila melanogaster (fruit fly): CG11360
* Caenorhabditis elegans (nematode): mex-3
* Rattus norvegicus (rat): Mex3d, Mex3c, Mex3b, Mex3a
* Danio rerio (zebrafish): 100331115, mex3a, mex3b

## References
* Buchet-Poyau K et al. Identification and characterization of human Mex-3 proteins, a novel family of evolutionarily conserved RNA-binding proteins differentially localized to processing bodies. Nucleic Acids Res 35:1289-300 (2007) doi:10.1093/nar/gkm016
* Cano F et al. The RNA-binding E3 ubiquitin ligase MEX-3C links ubiquitination with MHC-I mRNA degradation. EMBO J 31:3596-606 (2012) doi:10.1038/emboj.2012.218
